Equation: L-fucose = L-fuculose
Left side:
- L-fucose [L-fucopyranose]: CHEBI:2181; formula C6H12O5, charge 0; SMILES C[C@@H]1OC(O)[C@@H](O)[C@H](O)[C@@H]1O
Right side:
- L-fuculose: CHEBI:17617; formula C6H12O5, charge 0; SMILES C[C@H](O)[C@@H](O)[C@@H](O)C(=O)CO
Reaction SMILES (left to right): C[C@@H]1OC(O)[C@@H](O)[C@H](O)[C@@H]1O>>C[C@H](O)[C@@H](O)[C@@H](O)C(=O)CO
Status: approved, chemically balanced.

Enzymes curated in Swiss-Prot (60 proteins, 60 organisms):
- Escherichia coli (strain K12): fucI (P69922; experimental; PMID:4632320, PMID:8564401, PMID:9367760, PMID:13319278, PMID:4928018)
- Bacteroides fragilis (strain ATCC 25285 / DSM 2151 / CCUG 4856 / JCM 11019 / LMG 10263 / NCTC 9343 / Onslow / VPI 2553 / EN-2): fucI (Q5LIN8; by sequence model)
- Bacteroides fragilis (strain YCH46): fucI (Q64ZS4; by sequence model)
- Bacteroides thetaiotaomicron (strain ATCC 29148 / DSM 2079 / JCM 5827 / CCUG 10774 / NCTC 10582 / VPI-5482 / E50): fucI (Q9RQ13; by sequence model)
- Citrobacter koseri (strain ATCC BAA-895 / CDC 4225-83 / SGSC4696): fucI (A8AP13; by sequence model)
- Clostridium perfringens (strain 13 / Type A): fucI (Q8XNL5; by sequence model)
- Escherichia coli (strain 55989 / EAEC): fucI (B7LEY2; by sequence model)
- Escherichia coli (strain ATCC 8739 / DSM 1576 / NBRC 3972 / NCIMB 8545 / WDCM 00012 / Crooks): fucI (B1IU39; by sequence model)
- Escherichia coli (strain K12 / DH10B): fucI (B1XDL1; by sequence model)
- Escherichia coli (strain K12 / MC4100 / BW2952): fucI (C4ZZV7; by sequence model)
- Escherichia coli (strain SE11): fucI (B6I6K0; by sequence model)
- Escherichia coli (strain SMS-3-5 / SECEC): fucI (B1LQZ6; by sequence model)
- Escherichia coli (strain UTI89 / UPEC): fucI (Q1R7N8; by sequence model)
- Escherichia coli O127:H6 (strain E2348/69 / EPEC): fucI (B7UHL8; by sequence model)
- Escherichia coli O139:H28 (strain E24377A / ETEC): fucI (A7ZQP6; by sequence model)
- Escherichia coli O157:H7: fucI (Q8X6R5; by sequence model)
- Escherichia coli O157:H7 (strain EC4115 / EHEC): fucI (B5Z4C2; by sequence model)
- Escherichia coli O17:K52:H18 (strain UMN026 / ExPEC): fucI (B7N736; by sequence model)
- Escherichia coli O1:K1 / APEC: fucI (A1AEY9; by sequence model)
- Escherichia coli O45:K1 (strain S88 / ExPEC): fucI (B7MLC3; by sequence model)
- Escherichia coli O6:H1 (strain CFT073 / ATCC 700928 / UPEC): fucI (Q8FEE7; by sequence model)
- Escherichia coli O6:K15:H31 (strain 536 / UPEC): fucI (Q0TE57; by sequence model)
- Escherichia coli O7:K1 (strain IAI39 / ExPEC): fucI (B7NVV0; by sequence model)
- Escherichia coli O8 (strain IAI1): fucI (B7LXL8; by sequence model)
- Escherichia coli O81 (strain ED1a): fucI (B7MZ98; by sequence model)
- Escherichia coli O9:H4 (strain HS): fucI (A8A3T7; by sequence model)
- Haemophilus influenzae (strain ATCC 51907 / DSM 11121 / KW20 / Rd): fucI (P44779; by sequence model)
- Haemophilus influenzae (strain PittEE): fucI (A5UAS8; by sequence model)
- Klebsiella pneumoniae subsp. pneumoniae (strain ATCC 700721 / MGH 78578): fucI (A6TD83; by sequence model)
- Klebsiella variicola (strain 342) (Klebsiella pneumoniae): fucI (B5XUY5; by sequence model)
- Phocaeicola vulgatus (strain ATCC 8482 / DSM 1447 / JCM 5826 / CCUG 4940 / NBRC 14291 / NCTC 11154) (Bacteroides vulgatus): fucI (A6L048; by sequence model)
- Salmonella agona (strain SL483): fucI (B5F4S3; by sequence model)
- Salmonella arizonae (strain ATCC BAA-731 / CDC346-86 / RSK2980): fucI (A9MSA6; by sequence model)
- Salmonella choleraesuis (strain SC-B67): fucI (Q57KE0; by sequence model)
- Salmonella dublin (strain CT_02021853): fucI (B5FTY1; by sequence model)
- Salmonella enteritidis PT4 (strain P125109): fucI (B5QWR0; by sequence model)
- Salmonella gallinarum (strain 287/91 / NCTC 13346): fucI (B5RDV4; by sequence model)
- Salmonella heidelberg (strain SL476): fucI (B4TGN3; by sequence model)
- Salmonella newport (strain SL254): fucI (B4T4X1; by sequence model)
- Salmonella paratyphi A (strain AKU_12601): fucI (B5BF31; by sequence model)
- Salmonella paratyphi A (strain ATCC 9150 / SARB42): fucI (Q5PEK9; by sequence model)
- Salmonella paratyphi B (strain ATCC BAA-1250 / SPB7): fucI (A9N2J1; by sequence model)
- Salmonella paratyphi C (strain RKS4594): fucI (C0PXG5; by sequence model)
- Salmonella schwarzengrund (strain CVM19633): fucI (B4TUJ7; by sequence model)
- Salmonella typhi: fucI (Q8Z429; by sequence model)
- Salmonella typhimurium (strain LT2 / SGSC1412 / ATCC 700720): fucI (Q8ZMC6; by sequence model)
- Shigella dysenteriae serotype 1 (strain Sd197): fucI (Q32CB6; by sequence model)
- Shigella flexneri: fucI (P69923)
- Shigella flexneri serotype 5b (strain 8401): fucI (Q0T157; by sequence model)
- Streptococcus pneumoniae (strain 70585): fucI (C1CB02; by sequence model)
- Streptococcus pneumoniae (strain ATCC 700669 / Spain 23F-1): fucI (B8ZPZ6; by sequence model)
- Streptococcus pneumoniae (strain ATCC BAA-255 / R6): fucI (Q8DN24; by sequence model)
- Streptococcus pneumoniae (strain CGSP14): fucI (B2INH7; by sequence model)
- Streptococcus pneumoniae (strain Hungary19A-6): fucI (B1I9W8; by sequence model)
- Streptococcus pneumoniae (strain JJA): fucI (C1CHF7; by sequence model)
- Streptococcus pneumoniae (strain P1031): fucI (C1CND0; by sequence model)
- Streptococcus pneumoniae (strain Taiwan19F-14): fucI (C1CU77; by sequence model)
- Streptococcus pneumoniae serotype 2 (strain D39 / NCTC 7466): fucI (Q04I16; by sequence model)
- Streptococcus pneumoniae serotype 4 (strain ATCC BAA-334 / TIGR4): fucI (Q97N97; by sequence model)
- Vibrio vulnificus (strain YJ016): fucI (Q7MJI2; by sequence model)

Literature: PMID:20123133, PMID:9367760, PMID:4632320, PMID:4928018

Enzyme classification: EC 5.3.1.25, L-fucose isomerase
Gene Ontology function: GO:0008736 L-fucose isomerase activity
Cross-references: EcoCyc FUCISOM-RXN; MetaCyc FUCISOM-RXN; KEGG R03163
Rhea entry RHEA:17233.
